Curated chemical-gene interactions, Comparative Toxicogenomics Database
Organism: organism not stated

The compound binds to protein:
- CHRNA7 (PMID 12223543)

The compound results in decreased activity of protein:
- CHRNA7 (PMID 15488331)

Interactions in context:
- the compound binds to and results in decreased activity of CHRNA7 protein (PMID 12511591, 16862215, 17360707)

Effects on cell and tissue processes:
- the compound results in decreased cell population proliferation, in Endothelial Cells (PMID 19401144)

Compound: Bungarotoxins (MeSH D002038)
